Curated chemical-gene interactions, Comparative Toxicogenomics Database
Organism: Mus musculus

Effects on cell and tissue processes:
- the compound inhibits the reaction [2,3',4,4',5-pentachlorobiphenyl inhibits the reaction [TNF protein results in decreased cell growth]], in 3T3-L1 Cells (PMID 29704545)

Compound: sepantronium (MeSH C523798)
